# Targets of MED2 (part 1 of 3)

Organism: Saccharomyces cerevisiae S288C
Source: Saccharomyces Genome Database

Targets (980):
- EFB1 (YAL003W), translation elongation factor 1 subunit beta: chromatin immunoprecipitation-chip, cellular response to heat
- MDM10 (YAL010C), Mdm10p: chromatin immunoprecipitation-chip, cellular response to heat
- CYS3 (YAL012W), cystathionine gamma-lyase CYS3: chromatin immunoprecipitation-chip, cellular response to heat
- DEP1 (YAL013W), Rpd3L histone deacetylase complex subunit DEP1: chromatin immunoprecipitation-chip, cellular response to heat
- SYN8 (YAL014C), syntaxin: chromatin immunoprecipitation-chip, cellular response to heat
- FUN30 (YAL019W), DNA-dependent ATPase FUN30: chromatin immunoprecipitation-chip, cellular response to heat
- ATS1 (YAL020C), Ats1p: chromatin immunoprecipitation-chip, cellular response to heat
- CCR4 (YAL021C), CCR4-NOT core exoribonuclease subunit CCR4: chromatin immunoprecipitation-chip, cellular response to heat
- PMT2 (YAL023C), dolichyl-phosphate-mannose-protein mannosyltransferase PMT2: chromatin immunoprecipitation-chip, cellular response to heat
- PRP45 (YAL032C), mRNA splicing protein PRP45: chromatin immunoprecipitation-chip, cellular response to heat
- RBG1 (YAL036C), GTP-binding protein RBG1: chromatin immunoprecipitation-chip, cellular response to heat
- PTA1 (YAL043C), RNA-processing protein PTA1: chromatin immunoprecipitation-chip, cellular response to heat
- BOL1 (YAL044W-A), Bol1p: chromatin immunoprecipitation-chip, cellular response to heat
- SPC72 (YAL047C), gamma-tubulin complex subunit SPC72: chromatin immunoprecipitation-chip, cellular response to heat
- ACS1 (YAL054C), acetate--CoA ligase 1: chromatin immunoprecipitation-chip, cellular response to heat
- GDH3 (YAL062W), glutamate dehydrogenase (NADP(+)) GDH3: chromatin immunoprecipitation-chip, cellular response to heat
- RFA1 (YAR007C), replication factor A subunit protein RFA1: chromatin immunoprecipitation-chip, cellular response to heat
- ADE1 (YAR015W), phosphoribosylaminoimidazolesuccinocarboxamide synthase: chromatin immunoprecipitation-chip, cellular response to heat
- CDC15 (YAR019C), serine/threonine protein kinase CDC15: chromatin immunoprecipitation-chip, cellular response to heat
- YAT1 (YAR035W), carnitine O-acetyltransferase YAT1: chromatin immunoprecipitation-chip, cellular response to heat
- YAR064W, uncharacterized protein: chromatin immunoprecipitation-chip, cellular response to heat
- YAR068W, uncharacterized protein: chromatin immunoprecipitation-chip, cellular response to heat
- PHO11 (YAR071W), acid phosphatase PHO11: chromatin immunoprecipitation-chip, cellular response to heat
- ECM15 (YBL001C), Ecm15p: chromatin immunoprecipitation-chip, cellular response to heat
- LDB7 (YBL006C), Ldb7p: chromatin immunoprecipitation-chip, cellular response to heat
- SCT1 (YBL011W), bifunctional glycerol-3-phosphate/glycerone-phosphate O-acyltransferase SCT1: chromatin immunoprecipitation-chip, cellular response to heat
- ACH1 (YBL015W), acetyl-CoA hydrolase: chromatin immunoprecipitation-chip, cellular response to heat
- FUS3 (YBL016W), mitogen-activated serine/threonine-protein kinase FUS3: chromatin immunoprecipitation-chip, cellular response to heat
- RFT1 (YBL020W), glycolipid translocation protein: chromatin immunoprecipitation-chip, cellular response to heat
- HAP3 (YBL021C), Hap3p: chromatin immunoprecipitation-chip, cellular response to heat
- MCM2 (YBL023C), MCM DNA helicase complex subunit MCM2: chromatin immunoprecipitation-chip, cellular response to heat
- RPL19B (YBL027W), 60S ribosomal protein eL19 RPL19B: chromatin immunoprecipitation-chip, cellular response to heat
- PET9 (YBL030C), ADP/ATP carrier protein PET9: chromatin immunoprecipitation-chip, cellular response to heat
- HEK2 (YBL032W), Hek2p: chromatin immunoprecipitation-chip, cellular response to heat
- RIB1 (YBL033C), GTP cyclohydrolase II: chromatin immunoprecipitation-chip, cellular response to heat
- ERD2 (YBL040C), Erd2p: chromatin immunoprecipitation-chip, cellular response to heat
- FUI1 (YBL042C), uridine permease: chromatin immunoprecipitation-chip, cellular response to heat
- PSY4 (YBL046W), Psy4p: chromatin immunoprecipitation-chip, cellular response to heat
- PIN4 (YBL051C), Pin4p: chromatin immunoprecipitation-chip, cellular response to heat
- IAI11 (YBL059W), Iai11p: chromatin immunoprecipitation-chip, cellular response to heat
- PRX1 (YBL064C), thioredoxin peroxidase PRX1: chromatin immunoprecipitation-chip, cellular response to heat
- BOI1 (YBL085W), Boi1p: chromatin immunoprecipitation-chip, cellular response to heat
- RPL23A (YBL087C), 60S ribosomal protein uL14 RPL23A: chromatin immunoprecipitation-chip, cellular response to heat
- AVT5 (YBL089W), amino acid transporter: chromatin immunoprecipitation-chip, cellular response to heat
- COQ1 (YBR003W), trans-hexaprenyltranstransferase: chromatin immunoprecipitation-chip, cellular response to heat
- DSF2 (YBR007C), Dsf2p: chromatin immunoprecipitation-chip, cellular response to heat
- CPP1 (YBR016W), cysteine-rich palmitoylated domain-containing protein CPP1: chromatin immunoprecipitation-chip, cellular response to heat
- SCO2 (YBR024W), putative thioredoxin peroxidase SCO2: chromatin immunoprecipitation-chip, cellular response to heat
- CDS1 (YBR029C), phosphatidate cytidylyltransferase: chromatin immunoprecipitation-chip, cellular response to heat
- TCM62 (YBR044C), Tcm62p: chromatin immunoprecipitation-chip, cellular response to heat
- ZTA1 (YBR046C), NADPH:quinone reductase: chromatin immunoprecipitation-chip, cellular response to heat
- FMP23 (YBR047W), Fmp23p: chromatin immunoprecipitation-chip, cellular response to heat
- RPS11B (YBR048W), 40S ribosomal protein uS17 RPS11B: chromatin immunoprecipitation-chip, cellular response to heat
- REB1 (YBR049C), DNA-binding protein REB1: chromatin immunoprecipitation-chip, cellular response to heat
- RFS1 (YBR052C), flavodoxin-like fold family protein: chromatin immunoprecipitation-chip, cellular response to heat
- PRP6 (YBR055C), U4/U6-U5 snRNP complex subunit PRP6: chromatin immunoprecipitation-chip, cellular response to heat
- UBP14 (YBR058C), ubiquitin-specific protease UBP14: chromatin immunoprecipitation-chip, cellular response to heat
- ORC2 (YBR060C), origin recognition complex subunit 2: chromatin immunoprecipitation-chip, cellular response to heat
- NRG2 (YBR066C), Nrg2p: chromatin immunoprecipitation-chip, cellular response to heat
- BAP2 (YBR068C), branched-chain amino acid permease BAP2: chromatin immunoprecipitation-chip, cellular response to heat
- HSP26 (YBR072W), chaperone protein HSP26: chromatin immunoprecipitation-chip, cellular response to heat
- RDH54 (YBR073W), DNA-dependent ATPase RDH54: chromatin immunoprecipitation-chip, cellular response to heat
- SLM4 (YBR077C), Slm4p: chromatin immunoprecipitation-chip, cellular response to heat
- UBC4 (YBR082C), E2 ubiquitin-conjugating protein UBC4: chromatin immunoprecipitation-chip, cellular response to heat
- RPL19A (YBR084C-A), 60S ribosomal protein eL19 RPL19A: chromatin immunoprecipitation-chip, cellular response to heat
- YBR085C-A, uncharacterized protein: chromatin immunoprecipitation-chip, cellular response to heat
- AAC3 (YBR085W), ADP/ATP carrier protein AAC3: chromatin immunoprecipitation-chip, cellular response to heat
- RXT2 (YBR095C), Rxt2p: chromatin immunoprecipitation-chip, cellular response to heat
- FES1 (YBR101C), Hsp70 nucleotide exchange factor FES1: chromatin immunoprecipitation-chip, cellular response to heat
- EXO84 (YBR102C), exocyst subunit EXO84: chromatin immunoprecipitation-chip, cellular response to heat
- TKL2 (YBR117C), transketolase TKL2: chromatin immunoprecipitation-chip, cellular response to heat
- TEF2 (YBR118W), translation elongation factor EF-1 alpha: chromatin immunoprecipitation-chip, cellular response to heat
- TPS1 (YBR126C), alpha,alpha-trehalose-phosphate synthase (UDP-forming) TPS1: chromatin immunoprecipitation-chip, cellular response to heat
- YBR138C, uncharacterized protein: chromatin immunoprecipitation-chip, cellular response to heat
- ATG42 (YBR139W), carboxypeptidase C: chromatin immunoprecipitation-chip, cellular response to heat
- ICS2 (YBR157C), Ics2p: chromatin immunoprecipitation-chip, cellular response to heat
- POP7 (YBR167C), ribonuclease P/MRP protein subunit POP7: chromatin immunoprecipitation-chip, cellular response to heat
- SWD3 (YBR175W), Swd3p: chromatin immunoprecipitation-chip, cellular response to heat
- YPC1 (YBR183W), phytoceramidase: chromatin immunoprecipitation-chip, cellular response to heat
- RPL21A (YBR191W), 60S ribosomal protein eL21 RPL21A: chromatin immunoprecipitation-chip, cellular response to heat
- YBR196C-A, uncharacterized protein: chromatin immunoprecipitation-chip, cellular response to heat
- TAF5 (YBR198C), chromatin modification protein: chromatin immunoprecipitation-chip, cellular response to heat
- YBP1 (YBR216C), Ybp1p: chromatin immunoprecipitation-chip, cellular response to heat
- YBR221W-A, uncharacterized protein: chromatin immunoprecipitation-chip, cellular response to heat
- OM14 (YBR230C), Om14p: chromatin immunoprecipitation-chip, cellular response to heat
- COQ21 (YBR230W-A), Coq21p: chromatin immunoprecipitation-chip, cellular response to heat
- PBP2 (YBR233W), telomere maintenance protein PBP2: chromatin immunoprecipitation-chip, cellular response to heat
- AAG1 (YBR238C), TORC1-signaling effector AAG1: chromatin immunoprecipitation-chip, cellular response to heat
- VVS1 (YBR241C), Vvs1p: chromatin immunoprecipitation-chip, cellular response to heat
- MRPS5 (YBR251W), mitochondrial 37S ribosomal protein uS5m MRPS5: chromatin immunoprecipitation-chip, cellular response to heat
- ILV6 (YCL009C), acetolactate synthase regulatory subunit: chromatin immunoprecipitation-chip, cellular response to heat
- AGP1 (YCL025C), amino acid transporter AGP1: chromatin immunoprecipitation-chip, cellular response to heat
- BIK1 (YCL029C), Bik1p: chromatin immunoprecipitation-chip, cellular response to heat
- HIS4 (YCL030C), trifunctional histidinol dehydrogenase/phosphoribosyl-AMP cyclohydrolase/phosphoribosyl-ATP diphosphatase: chromatin immunoprecipitation-chip, cellular response to heat
- STE50 (YCL032W), Ste50p: chromatin immunoprecipitation-chip, cellular response to heat
- GFD2 (YCL036W), Gfd2p: chromatin immunoprecipitation-chip, cellular response to heat
- ATG22 (YCL038C), Atg22p: chromatin immunoprecipitation-chip, cellular response to heat
- GLK1 (YCL040W), glucokinase: chromatin immunoprecipitation-chip, cellular response to heat
- EMC1 (YCL045C), Emc1p: chromatin immunoprecipitation-chip, cellular response to heat
- MRC1 (YCL061C), chromatin-modulating protein MRC1: chromatin immunoprecipitation-chip, cellular response to heat
- CHA1 (YCL064C), L-serine/L-threonine ammonia-lyase CHA1: chromatin immunoprecipitation-chip, cellular response to heat
- CIT2 (YCR005C), citrate (Si)-synthase CIT2: chromatin immunoprecipitation-chip, cellular response to heat
- PGK1 (YCR012W), phosphoglycerate kinase: chromatin immunoprecipitation-chip, cellular response to heat
- CWH43 (YCR017C), Cwh43p: chromatin immunoprecipitation-chip, cellular response to heat
- HSP30 (YCR021C), Hsp30p: chromatin immunoprecipitation-chip, cellular response to heat
- RPS14A (YCR031C), 40S ribosomal protein uS11 RPS14A: chromatin immunoprecipitation-chip, cellular response to heat
- ARE1 (YCR048W), sterol acyltransferase: chromatin immunoprecipitation-chip, cellular response to heat
- ACL1 (YCR051W), ribosomal protein chaperone ACL1: chromatin immunoprecipitation-chip, cellular response to heat
- YIH1 (YCR059C), Yih1p: chromatin immunoprecipitation-chip, cellular response to heat
- TVS1 (YCR061W), Tvs1p: chromatin immunoprecipitation-chip, cellular response to heat
- IMG2 (YCR071C), mitochondrial 54S ribosomal protein mL49 IMG2: chromatin immunoprecipitation-chip, cellular response to heat
- RSA4 (YCR072C), Rsa4p: chromatin immunoprecipitation-chip, cellular response to heat
- SOL2 (YCR073W-A), Sol2p: chromatin immunoprecipitation-chip, cellular response to heat
- TRX3 (YCR083W), Trx3p: chromatin immunoprecipitation-chip, cellular response to heat
- ABP1 (YCR088W), Abp1p: chromatin immunoprecipitation-chip, cellular response to heat
- YCR102C, uncharacterized protein: chromatin immunoprecipitation-chip, cellular response to heat
- ERP3 (YDL018C), Erp3p: chromatin immunoprecipitation-chip, cellular response to heat
- OSH2 (YDL019C), oxysterol-binding protein related protein OSH2: chromatin immunoprecipitation-chip, cellular response to heat
- GPD1 (YDL022W), glycerol-3-phosphate dehydrogenase (NAD(+)) GPD1: chromatin immunoprecipitation-chip, cellular response to heat
- MRX9 (YDL027C), Mrx9p: chromatin immunoprecipitation-chip, cellular response to heat
- PRM7 (YDL039C), pheromone-regulated protein PRM7: chromatin immunoprecipitation-chip, cellular response to heat
- NAT1 (YDL040C), peptide alpha-N-acetyltransferase complex A subunit NAT1: chromatin immunoprecipitation-chip, cellular response to heat
- KNH1 (YDL049C), Knh1p: chromatin immunoprecipitation-chip, cellular response to heat
- LHP1 (YDL051W), tRNA maturation protein LHP1: chromatin immunoprecipitation-chip, cellular response to heat
- USO1 (YDL058W), Uso1p: chromatin immunoprecipitation-chip, cellular response to heat
- COX9 (YDL067C), cytochrome c oxidase subunit VIIa: chromatin immunoprecipitation-chip, cellular response to heat
- BDF2 (YDL070W), Bdf2p: chromatin immunoprecipitation-chip, cellular response to heat
- YET3 (YDL072C), Yet3p: chromatin immunoprecipitation-chip, cellular response to heat
- RPL31A (YDL075W), 60S ribosomal protein eL31 RPL31A: chromatin immunoprecipitation-chip, cellular response to heat
- MRK1 (YDL079C), putative serine/threonine protein kinase MRK1: chromatin immunoprecipitation-chip, cellular response to heat
- RPP1A (YDL081C), ribosomal protein P1 RPP1A: chromatin immunoprecipitation-chip, cellular response to heat
- YDL085C-A, uncharacterized protein: chromatin immunoprecipitation-chip, cellular response to heat
- ASM4 (YDL088C), FG-nucleoporin ASM4: chromatin immunoprecipitation-chip, cellular response to heat
- NSE4 (YDL105W), Smc5-Smc6 complex subunit NSE4: chromatin immunoprecipitation-chip, cellular response to heat
- TMA17 (YDL110C), Tma17p: chromatin immunoprecipitation-chip, cellular response to heat
- YFH1 (YDL120W), ferroxidase: chromatin immunoprecipitation-chip, cellular response to heat
- SNA4 (YDL123W), Sna4p: chromatin immunoprecipitation-chip, cellular response to heat
- YDL124W, aldo-keto reductase superfamily protein: chromatin immunoprecipitation-chip, cellular response to heat
- HNT1 (YDL125C), adenosine 5'-monophosphoramidase: chromatin immunoprecipitation-chip, cellular response to heat
- CDC48 (YDL126C), AAA family ATPase CDC48: chromatin immunoprecipitation-chip, cellular response to heat
- YDL129W, uncharacterized protein: chromatin immunoprecipitation-chip, cellular response to heat
- RPL41B (YDL133C-A), 60S ribosomal protein eL41 RPL41B: chromatin immunoprecipitation-chip, cellular response to heat
- SAS10 (YDL153C), rRNA-processing protein SAS10: chromatin immunoprecipitation-chip, cellular response to heat
- DMO2 (YDL157C), Dmo2p: chromatin immunoprecipitation-chip, cellular response to heat
- STE7 (YDL159W), mitogen-activated protein kinase kinase STE7: chromatin immunoprecipitation-chip, cellular response to heat
- MHF2 (YDL160C-A), Mhf2p: chromatin immunoprecipitation-chip, cellular response to heat
- CDC9 (YDL164C), DNA ligase (ATP) CDC9: chromatin immunoprecipitation-chip, cellular response to heat
- PAR32 (YDL173W), Par32p: chromatin immunoprecipitation-chip, cellular response to heat
- DLD1 (YDL174C), D-lactate dehydrogenase: chromatin immunoprecipitation-chip, cellular response to heat
- SEC31 (YDL195W), Sec31p: chromatin immunoprecipitation-chip, cellular response to heat
- GGC1 (YDL198C), Ggc1p: chromatin immunoprecipitation-chip, cellular response to heat
- MRPL11 (YDL202W), mitochondrial 54S ribosomal protein uL10m MRPL11: chromatin immunoprecipitation-chip, cellular response to heat
- GDH2 (YDL215C), glutamate dehydrogenase (NAD(+)): chromatin immunoprecipitation-chip, cellular response to heat
- BRE4 (YDL231C), Bre4p: chromatin immunoprecipitation-chip, cellular response to heat
- YDL241W, uncharacterized protein: chromatin immunoprecipitation-chip, cellular response to heat
- YRB1 (YDR002W), Ran GTPase-binding protein YRB1: chromatin immunoprecipitation-chip, cellular response to heat
- LYS14 (YDR034C), Lys14p: chromatin immunoprecipitation-chip, cellular response to heat
- BAP3 (YDR046C), amino acid transporter BAP3: chromatin immunoprecipitation-chip, cellular response to heat
- TPI1 (YDR050C), triose-phosphate isomerase TPI1: chromatin immunoprecipitation-chip, cellular response to heat
- OCA6 (YDR067C), protein-tyrosine-phosphatase: chromatin immunoprecipitation-chip, cellular response to heat
- TPS2 (YDR074W), trehalose-phosphatase TPS2: chromatin immunoprecipitation-chip, cellular response to heat
- SED1 (YDR077W), Sed1p: chromatin immunoprecipitation-chip, cellular response to heat
- RGP1 (YDR137W), Rgp1p: chromatin immunoprecipitation-chip, cellular response to heat
- TAF12 (YDR145W), Taf12p: chromatin immunoprecipitation-chip, cellular response to heat
- CTH1 (YDR151C), putative mRNA-binding protein CTH1: chromatin immunoprecipitation-chip, cellular response to heat
- GIR2 (YDR152W), Gir2p: chromatin immunoprecipitation-chip, cellular response to heat
- CPR1 (YDR155C), peptidylprolyl isomerase CPR1: chromatin immunoprecipitation-chip, cellular response to heat
- RPA14 (YDR156W), DNA-directed RNA polymerase I subunit RPA14: chromatin immunoprecipitation-chip, cellular response to heat
- SEC1 (YDR164C), Sec1p: chromatin immunoprecipitation-chip, cellular response to heat
- YDR169C-A, uncharacterized protein: chromatin immunoprecipitation-chip, cellular response to heat
- HSP42 (YDR171W), heat shock protein HSP42: chromatin immunoprecipitation-chip, cellular response to heat
- SUP35 (YDR172W), translation termination factor GTPase eRF3: chromatin immunoprecipitation-chip, cellular response to heat
- HMO1 (YDR174W), Hmo1p: chromatin immunoprecipitation-chip, cellular response to heat
- CCT6 (YDR188W), chaperonin-containing T-complex subunit CCT6: chromatin immunoprecipitation-chip, cellular response to heat
- YDR194W-A, uncharacterized protein: chromatin immunoprecipitation-chip, cellular response to heat
- MSC2 (YDR205W), metal cation transporter MSC2: chromatin immunoprecipitation-chip, cellular response to heat
- UME6 (YDR207C), DNA-binding transcriptional regulator UME6: chromatin immunoprecipitation-chip, cellular response to heat
- AHA1 (YDR214W), Aha1p: chromatin immunoprecipitation-chip, cellular response to heat
- COX20 (YDR231C), Cox20p: chromatin immunoprecipitation-chip, cellular response to heat
- HEM1 (YDR232W), 5-aminolevulinate synthase: chromatin immunoprecipitation-chip, cellular response to heat
- FMN1 (YDR236C), riboflavin kinase: chromatin immunoprecipitation-chip, cellular response to heat
- SEC26 (YDR238C), coatomer subunit beta: chromatin immunoprecipitation-chip, cellular response to heat
- YDR246W-A, uncharacterized protein: chromatin immunoprecipitation-chip, cellular response to heat
- YDR249C, uncharacterized protein: chromatin immunoprecipitation-chip, cellular response to heat
- SWM1 (YDR260C), Swm1p: chromatin immunoprecipitation-chip, cellular response to heat
- BSC2 (YDR275W), triglyceride-associated lipolysis regulator TLD1: chromatin immunoprecipitation-chip, cellular response to heat
- PMP3 (YDR276C), Pmp3p: chromatin immunoprecipitation-chip, cellular response to heat
- MRX10 (YDR282C), Mrx10p: chromatin immunoprecipitation-chip, cellular response to heat
- GIC2 (YDR309C), Gic2p: chromatin immunoprecipitation-chip, cellular response to heat
- MRPL35 (YDR322W), mitochondrial 54S ribosomal protein mL38 MRPL35: chromatin immunoprecipitation-chip, cellular response to heat
- YCG1 (YDR325W), condensin subunit YCG1: chromatin immunoprecipitation-chip, cellular response to heat
- SKP1 (YDR328C), SCF ubiquitin ligase subunit SKP1: chromatin immunoprecipitation-chip, cellular response to heat
- HXT3 (YDR345C), hexose transporter HXT3: chromatin immunoprecipitation-chip, cellular response to heat
- DXO1 (YDR370C), Dxo1p: chromatin immunoprecipitation-chip, cellular response to heat
- LSM6 (YDR378C), U4/U6-U5 snRNP complex subunit LSM6: chromatin immunoprecipitation-chip, cellular response to heat
- SDH6 (YDR379C-A), Sdh6p: chromatin immunoprecipitation-chip, cellular response to heat
- RGA2 (YDR379W), GTPase-activating protein RGA2: chromatin immunoprecipitation-chip, cellular response to heat
- ARO10 (YDR380W), phenylpyruvate decarboxylase ARO10: chromatin immunoprecipitation-chip, cellular response to heat
- ATO3 (YDR384C), putative ammonium permease ATO3: chromatin immunoprecipitation-chip, cellular response to heat
- RVS167 (YDR388W), amphiphysin: chromatin immunoprecipitation-chip, cellular response to heat
- SXM1 (YDR395W), Sxm1p: chromatin immunoprecipitation-chip, cellular response to heat
- YDR415C, putative aminopeptidase: chromatin immunoprecipitation-chip, cellular response to heat
- PPN1 (YDR452W), endopolyphosphatase: chromatin immunoprecipitation-chip, cellular response to heat
- NHX1 (YDR456W), bifunctional K:H/Na:H antiporter NHX1: chromatin immunoprecipitation-chip, cellular response to heat
- YDR476C, uncharacterized protein: chromatin immunoprecipitation-chip, cellular response to heat
- CWC21 (YDR482C), U2-type spliceosomal complex subunit CWC21: chromatin immunoprecipitation-chip, cellular response to heat
- VPS60 (YDR486C), Vps60p: chromatin immunoprecipitation-chip, cellular response to heat
- RIB3 (YDR487C), 3,4-dihydroxy-2-butanone-4-phosphate synthase RIB3: chromatin immunoprecipitation-chip, cellular response to heat
- PKH1 (YDR490C), serine/threonine protein kinase PKH1: chromatin immunoprecipitation-chip, cellular response to heat
- IZH1 (YDR492W), PAQR-type receptor: chromatin immunoprecipitation-chip, cellular response to heat
- RSM28 (YDR494W), mitochondrial 37S ribosomal protein mS46 RSM28: chromatin immunoprecipitation-chip, cellular response to heat
- ITR1 (YDR497C), myo-inositol transporter ITR1: chromatin immunoprecipitation-chip, cellular response to heat
- RPL37B (YDR500C), 60S ribosomal protein eL37 RPL37B: chromatin immunoprecipitation-chip, cellular response to heat
- SMT3 (YDR510W), SUMO family protein SMT3: chromatin immunoprecipitation-chip, cellular response to heat
- IRC22 (YEL001C), Irc22p: chromatin immunoprecipitation-chip, cellular response to heat
- GLC3 (YEL011W), 1,4-alpha-glucan branching enzyme: chromatin immunoprecipitation-chip, cellular response to heat
- PMP2 (YEL017C-A), proteolipid ATPase: chromatin immunoprecipitation-chip, cellular response to heat
- GTT3 (YEL017W), Gtt3p: chromatin immunoprecipitation-chip, cellular response to heat
- RIP1 (YEL024W), ubiquinol--cytochrome-c reductase catalytic subunit RIP1: chromatin immunoprecipitation-chip, cellular response to heat
- SPF1 (YEL031W), ion-transporting P-type ATPase SPF1: chromatin immunoprecipitation-chip, cellular response to heat
- IES6 (YEL044W), Ies6p: chromatin immunoprecipitation-chip, cellular response to heat
- RML2 (YEL050C), mitochondrial 54S ribosomal protein uL2m RML2: chromatin immunoprecipitation-chip, cellular response to heat
- VMA8 (YEL051W), H(+)-transporting V1 sector ATPase subunit D: chromatin immunoprecipitation-chip, cellular response to heat
- RPL12A (YEL054C), 60S ribosomal protein uL11 RPL12A: chromatin immunoprecipitation-chip, cellular response to heat
- POL5 (YEL055C), DNA-directed DNA polymerase: chromatin immunoprecipitation-chip, cellular response to heat
- PCM1 (YEL058W), phosphoacetylglucosamine mutase PCM1: chromatin immunoprecipitation-chip, cellular response to heat
- SOM1 (YEL059C-A), Som1p: chromatin immunoprecipitation-chip, cellular response to heat
- PRB1 (YEL060C), proteinase B: chromatin immunoprecipitation-chip, cellular response to heat
- CIN8 (YEL061C), kinesin motor protein CIN8: chromatin immunoprecipitation-chip, cellular response to heat
- AVT2 (YEL064C), Avt2p: chromatin immunoprecipitation-chip, cellular response to heat
- SIT1 (YEL065W), siderophore transporter: chromatin immunoprecipitation-chip, cellular response to heat
- YND1 (YER005W), apyrase: chromatin immunoprecipitation-chip, cellular response to heat
- TIR1 (YER011W), GPI-anchored mannoprotein: chromatin immunoprecipitation-chip, cellular response to heat
- AFG3 (YER017C), AAA family ATPase AFG3: chromatin immunoprecipitation-chip, cellular response to heat
- ISC1 (YER019W), inositol phosphosphingolipid phospholipase: chromatin immunoprecipitation-chip, cellular response to heat
- RPN3 (YER021W), proteasome regulatory particle lid subunit RPN3: chromatin immunoprecipitation-chip, cellular response to heat
- YPT31 (YER031C), Rab family GTPase YPT31: chromatin immunoprecipitation-chip, cellular response to heat
- FIR1 (YER032W), Fir1p: chromatin immunoprecipitation-chip, cellular response to heat
- ZRG8 (YER033C), Zrg8p: chromatin immunoprecipitation-chip, cellular response to heat
- EDC2 (YER035W), Edc2p: chromatin immunoprecipitation-chip, cellular response to heat
- GLN3 (YER040W), nitrogen-responsive transcriptional regulator GLN3: chromatin immunoprecipitation-chip, cellular response to heat
- CAJ1 (YER048C), Caj1p: chromatin immunoprecipitation-chip, cellular response to heat
- PET117 (YER058W), Pet117p: chromatin immunoprecipitation-chip, cellular response to heat
- VHR2 (YER064C), Vhr2p: chromatin immunoprecipitation-chip, cellular response to heat
- RGI1 (YER067W), Rgi1p: chromatin immunoprecipitation-chip, cellular response to heat
- MOT2 (YER068W), CCR4-NOT core ubiquitin-protein ligase subunit MOT2: chromatin immunoprecipitation-chip, cellular response to heat
- RPS24A (YER074W), 40S ribosomal protein eS24 RPS24A: chromatin immunoprecipitation-chip, cellular response to heat
- PTP3 (YER075C), tyrosine protein phosphatase PTP3: chromatin immunoprecipitation-chip, cellular response to heat
- YER076C, uncharacterized protein: chromatin immunoprecipitation-chip, cellular response to heat
- YER078W-A, uncharacterized protein: chromatin immunoprecipitation-chip, cellular response to heat
- GET2 (YER083C), GET complex subunit GET2: chromatin immunoprecipitation-chip, cellular response to heat
- SBH1 (YER087C-B), Arf family guanine nucleotide exchange factor SBH1: chromatin immunoprecipitation-chip, cellular response to heat
- DOT6 (YER088C), Dot6p: chromatin immunoprecipitation-chip, cellular response to heat
- MET6 (YER091C), 5-methyltetrahydropteroyltriglutamate-homocysteine S-methyltransferase: chromatin immunoprecipitation-chip, cellular response to heat
- IES5 (YER092W), Ies5p: chromatin immunoprecipitation-chip, cellular response to heat
- PUP3 (YER094C), proteasome core particle subunit beta 3: chromatin immunoprecipitation-chip, cellular response to heat
- RAD51 (YER095W), recombinase RAD51: chromatin immunoprecipitation-chip, cellular response to heat
- PRS2 (YER099C), ribose phosphate diphosphokinase subunit PRS2: chromatin immunoprecipitation-chip, cellular response to heat
- SSA4 (YER103W), Hsp70 family chaperone SSA4: chromatin immunoprecipitation-chip, cellular response to heat
- RTT105 (YER104W), Rtt105p: chromatin immunoprecipitation-chip, cellular response to heat
- NUP157 (YER105C), Nup157p: chromatin immunoprecipitation-chip, cellular response to heat
- FLO8 (YER109C), pseudo: chromatin immunoprecipitation-chip, cellular response to heat
- TMN3 (YER113C), Tmn3p: chromatin immunoprecipitation-chip, cellular response to heat
- SPR6 (YER115C), Spr6p: chromatin immunoprecipitation-chip, cellular response to heat
- NSA2 (YER126C), rRNA-processing protein NSA2: chromatin immunoprecipitation-chip, cellular response to heat
- COM2 (YER130C), Com2p: chromatin immunoprecipitation-chip, cellular response to heat
- GDI1 (YER136W), Gdi1p: chromatin immunoprecipitation-chip, cellular response to heat
- YER137C, uncharacterized protein: chromatin immunoprecipitation-chip, cellular response to heat
- FTR1 (YER145C), high-affinity iron permease FTR1: chromatin immunoprecipitation-chip, cellular response to heat
- PEA2 (YER149C), Pea2p: chromatin immunoprecipitation-chip, cellular response to heat
- SPI1 (YER150W), Spi1p: chromatin immunoprecipitation-chip, cellular response to heat
- UBP3 (YER151C), mRNA-binding ubiquitin-specific protease UBP3: chromatin immunoprecipitation-chip, cellular response to heat
- YER152C, 2-aminoadipate transaminase: chromatin immunoprecipitation-chip, cellular response to heat
- PET122 (YER153C), Pet122p: chromatin immunoprecipitation-chip, cellular response to heat
- GCG1 (YER163C), gamma-glutamylcyclotransferase: chromatin immunoprecipitation-chip, cellular response to heat
- PAB1 (YER165W), polyadenylate-binding protein: chromatin immunoprecipitation-chip, cellular response to heat
- ADK2 (YER170W), adenylate kinase ADK2: chromatin immunoprecipitation-chip, cellular response to heat
- BMH1 (YER177W), 14-3-3 family protein BMH1: chromatin immunoprecipitation-chip, cellular response to heat
- PDA1 (YER178W), pyruvate dehydrogenase (acetyl-transferring) subunit E1 alpha: chromatin immunoprecipitation-chip, cellular response to heat
- YER188C-A, uncharacterized protein: chromatin immunoprecipitation-chip, cellular response to heat
- MSH4 (YFL003C), MutS family protein MSH4: chromatin immunoprecipitation-chip, cellular response to heat
- SEC4 (YFL005W), Rab family GTPase SEC4: chromatin immunoprecipitation-chip, cellular response to heat
- BLM10 (YFL007W), proteasome activator BLM10: chromatin immunoprecipitation-chip, cellular response to heat
- WWM1 (YFL010C), Wwm1p: chromatin immunoprecipitation-chip, cellular response to heat
- MDJ1 (YFL016C), Mdj1p: chromatin immunoprecipitation-chip, cellular response to heat
- GAT1 (YFL021W), Gat1p: chromatin immunoprecipitation-chip, cellular response to heat
- EPL1 (YFL024C), Epl1p: chromatin immunoprecipitation-chip, cellular response to heat
- GYP8 (YFL027C), GTPase-activating protein GYP8: chromatin immunoprecipitation-chip, cellular response to heat
- AGX1 (YFL030W), alanine--glyoxylate transaminase: chromatin immunoprecipitation-chip, cellular response to heat
- HAC1 (YFL031W), transcription factor HAC1: chromatin immunoprecipitation-chip, cellular response to heat
- DDI2 (YFL061W), cyanamide hydratase: chromatin immunoprecipitation-chip, cellular response to heat
- NIC96 (YFR002W), linker nucleoporin NIC96: chromatin immunoprecipitation-chip, cellular response to heat
- YPI1 (YFR003C), type 1 protein phosphatase-activating protein YPI1: chromatin immunoprecipitation-chip, cellular response to heat
- YFR006W, putative Xaa-Pro dipeptidase: chromatin immunoprecipitation-chip, cellular response to heat
- GSY1 (YFR015C), glycogen (starch) synthase GSY1: chromatin immunoprecipitation-chip, cellular response to heat
- IGD1 (YFR017C), Igd1p: chromatin immunoprecipitation-chip, cellular response to heat
- CDC14 (YFR028C), phosphoprotein phosphatase CDC14: chromatin immunoprecipitation-chip, cellular response to heat
- RPL2A (YFR031C-A), 60S ribosomal protein uL2 RPL2A: chromatin immunoprecipitation-chip, cellular response to heat
- QCR6 (YFR033C), ubiquinol--cytochrome-c reductase subunit 6: chromatin immunoprecipitation-chip, cellular response to heat
- PHO4 (YFR034C), phosphate-sensing transcription factor PHO4: chromatin immunoprecipitation-chip, cellular response to heat
- IRC5 (YFR038W), putative ATPase: chromatin immunoprecipitation-chip, cellular response to heat
- CNN1 (YFR046C), centromere-binding protein CNN1: chromatin immunoprecipitation-chip, cellular response to heat
- BNA6 (YFR047C), nicotinate-nucleotide diphosphorylase (carboxylating): chromatin immunoprecipitation-chip, cellular response to heat
- PRE4 (YFR050C), proteasome core particle subunit beta 7: chromatin immunoprecipitation-chip, cellular response to heat
- HXK1 (YFR053C), hexokinase 1: chromatin immunoprecipitation-chip, cellular response to heat
- ERP6 (YGL002W), Erp6p: chromatin immunoprecipitation-chip, cellular response to heat
- LEU1 (YGL009C), 3-isopropylmalate dehydratase LEU1: chromatin immunoprecipitation-chip, cellular response to heat
- ERG4 (YGL012W), delta(24(24(1)))-sterol reductase: chromatin immunoprecipitation-chip, cellular response to heat
- PDR1 (YGL013C), drug-responsive transcription factor PDR1: chromatin immunoprecipitation-chip, cellular response to heat
- ATE1 (YGL017W), arginyltransferase: chromatin immunoprecipitation-chip, cellular response to heat
- CKB1 (YGL019W), casein kinase 2 regulatory subunit CKB1: chromatin immunoprecipitation-chip, cellular response to heat
- GET1 (YGL020C), GET complex subunit GET1: chromatin immunoprecipitation-chip, cellular response to heat
- ALK1 (YGL021W), protein kinase ALK1: chromatin immunoprecipitation-chip, cellular response to heat
- STT3 (YGL022W), dolichyl-diphosphooligosaccharide--protein glycosyltransferase subunit STT3: chromatin immunoprecipitation-chip, cellular response to heat
- OCH1 (YGL038C), initiation-specific alpha-1,6-mannosyltransferase: chromatin immunoprecipitation-chip, cellular response to heat
- RIM8 (YGL045W), Rim8p: chromatin immunoprecipitation-chip, cellular response to heat
- ALG13 (YGL047W), N-acetylglucosaminyldiphosphodolichol N-acetylglucosaminyltransferase catalytic subunit ALG13: chromatin immunoprecipitation-chip, cellular response to heat
- GEP7 (YGL057C), Gep7p: chromatin immunoprecipitation-chip, cellular response to heat
- PKP2 (YGL059W), protein kinase PKP2: chromatin immunoprecipitation-chip, cellular response to heat
- PYC1 (YGL062W), pyruvate carboxylase 1: chromatin immunoprecipitation-chip, cellular response to heat
- MMS2 (YGL087C), E2 ubiquitin-conjugating protein MMS2: chromatin immunoprecipitation-chip, cellular response to heat
- VPS45 (YGL095C), Vps45p: chromatin immunoprecipitation-chip, cellular response to heat
- SEH1 (YGL100W), Seh1p: chromatin immunoprecipitation-chip, cellular response to heat

Regulator gene: YDL005C, Med2p
